Curated chemical-gene interactions, Comparative Toxicogenomics Database
Organism: Canis lupus familiaris

Effects on cell and tissue processes:
- the compound results in decreased regulation of blood pressure, in Cardiovascular System (PMID 8694356)
- the compound results in increased regulation of heart rate, in Cardiovascular System (PMID 8694356)
- Glyburide inhibits the reaction [the compound results in increased vasodilation], in Cerebral Cortex, Arterioles (PMID 9778013)
- the compound inhibits the reaction [Acetylcholine results in increased vasodilation], in Mesenteric Arteries (PMID 1539857)
- the compound inhibits the reaction [Calcimycin results in increased vasodilation], in Mesenteric Arteries (PMID 1539857)
- the compound inhibits the reaction [KNG1 protein results in increased vasodilation], in Mesenteric Arteries (PMID 1539857)
- the compound results in increased vasodilation, in Cerebral Cortex, Arterioles (PMID 9778013)

Compound: Sevoflurane (MeSH D000077149)
